Reactions and enzymes of one metabolic pathway
1. ATP + pantetheine 4'-phosphate = diphosphate + 3'-dephospho-CoA
   enzyme: pantetheine-phosphate adenylyltransferase (EC 2.7.7.3) [Homo sapiens COASY; Mus musculus Coasy; Saccharomyces cerevisiae S288C CAB4; Escherichia coli K-12 coaD; Arabidopsis thaliana COAD; Bacillus subtilis subsp. subtilis str. 168 coaD]
   note: natural substrates
   ids: KEGG R03035; MetaCyc PANTEPADENYLYLTRAN-RXN; SABIO-RK 12078,2884; BRENDA BR47876
2. CTP + (R)-4'-phosphopantothenate + L-cysteine = CMP + diphosphate + N-[(R)-4'-phosphopantothenoyl]-L-cysteine
   enzyme: phosphopantothenate-cysteine ligase (CTP) (EC 6.3.2.5) [Saccharomyces cerevisiae S288C CAB2; Escherichia coli K-12 coaBC; Arabidopsis thaliana PPCS2; Bacillus subtilis subsp. subtilis str. 168 coaBC]
   note: natural substrates
   ids: KEGG R04231; MetaCyc P-PANTOCYSLIG-RXN; SABIO-RK 3942; BRENDA BR48388
3. ATP + 3'-dephospho-CoA = ADP + CoA
   enzyme: dephospho-CoA kinase (EC 2.7.1.24) [Homo sapiens COASY; Mus musculus Coasy; Saccharomyces cerevisiae S288C CAB5; Escherichia coli K-12 coaE; Arabidopsis thaliana COAE; Bacillus subtilis subsp. subtilis str. 168 coaE]
   note: natural substrates
   ids: KEGG R00130; MetaCyc DEPHOSPHOCOAKIN-RXN; SABIO-RK 48; BRENDA BR48063
4. N-[(R)-4'-phosphopantothenoyl]-L-cysteine = pantotheine 4'-phosphate + CO2
   enzyme: phosphopantothenoylcysteine decarboxylase (EC 4.1.1.36) [Homo sapiens PPCDC; Mus musculus Ppcdc; Escherichia coli K-12 coaBC; Arabidopsis thaliana HAL3A, HAL3B; Bacillus subtilis subsp. subtilis str. 168 coaBC]
   note: natural substrates
   ids: KEGG R03269; MetaCyc P-PANTOCYSDECARB-RXN; SABIO-RK 3090; BRENDA BR295
Gene names in square brackets are Swiss-Prot proteins with that EC number.

Pathway: coenzyme A biosynthesis I (bacteria) (MetaCyc pathway; reactions matched in BKMS-react)